Curated chemical-gene interactions, Comparative Toxicogenomics Database
Organism: Equus caballus

Effects on cell and tissue processes:
- the compound results in increased regulation of heart rate, in Cardiovascular System (PMID 6711945)

Compound: Butorphanol (MeSH D002077)
